# octanoyl-CoA:acetyl-CoA C-acyltransferase
KEGG reaction R03778

## Equation
Octanoyl-CoA + Acetyl-CoA <=> CoA + 3-Oxodecanoyl-CoA

## Compounds
* CoA (C00010, C21H36N7O16P3S)
* Acetyl-CoA (C00024, C23H38N7O17P3S)
* Octanoyl-CoA (C01944, C29H50N7O17P3S)
* 3-Oxodecanoyl-CoA (C05265, C31H52N7O18P3S)

## Substrate-product pairs
* CoA / Octanoyl-CoA (RC00004)
* Acetyl-CoA / 3-Oxodecanoyl-CoA (RC00326)

## Pathways
* Fatty acid elongation (map00062)
* Fatty acid degradation (map00071)
* Metabolic pathways (map01100)
* Fatty acid metabolism (map01212)

## Modules
* Fatty acid elongation in mitochondria (M00085)
* beta-Oxidation (M00087)

## Enzymes
* acetyl-CoA C-acyltransferase (EC 2.3.1.16)

## Orthologs
* acetyl-CoA acyltransferase (fadA, fadI, K00632): E. coli fadI, fadA
* acetyl-CoA acyltransferase 2 (ACAA2, K07508): human ACAA2
* acetyl-CoA acyltransferase (HADHB, K07509): human HADHB
* acetyl-CoA acyltransferase 1 (ACAA1, POT1, K07513): human ACAA1; budding yeast POT1; Arabidopsis PKT4, PKT3, KAT5

## Cross-references
* RHEA: 31090
